(2S)-2-amino-4-deoxychorismate pyruvate-hydrolase
KEGG reaction R11463

## Equation
2-Amino-2-deoxyisochorismate + H2O <=> (5S,6S)-6-Amino-5-hydroxycyclohexa-1,3-diene-1-carboxylate + Pyruvate

## Compounds
H2O (C00001, H2O)
Pyruvate (C00022, C3H4O3)
2-Amino-2-deoxyisochorismate (C18054, C10H11NO5)
(5S,6S)-6-Amino-5-hydroxycyclohexa-1,3-diene-1-carboxylate (C19830, C7H9NO3)

## Substrate-product pairs
2-Amino-2-deoxyisochorismate / (5S,6S)-6-Amino-5-hydroxycyclohexa-1,3-diene-1-carboxylate (RC00350)

## Pathways
Phenazine biosynthesis (map00405)
Metabolic pathways (map01100)
Biosynthesis of secondary metabolites (map01110)

## Modules
Pyocyanine biosynthesis, chorismate => pyocyanine (M00835)

## Enzymes
trans-2,3-dihydro-3-hydroxyanthranilic acid synthase (EC 3.3.2.15)

## Orthologs
trans-2,3-dihydro-3-hydroxyanthranilic acid synthase (phzD, K20261)
